Reaction: UDPglucose + Phytosterol <-> UDP + Stigmasterol 3beta-D-glucoside (SABIO-RK)
MetaNetX Reaction: MNXR144314

Arabidopsis thaliana: sterol 3beta-glucosyltransferase (EC 2.4.1.173).
  UDPglucose + Phytosterol => UDP + Stigmasterol 3beta-D-glucoside; rate law Michaelis-Menten; recombinant; pH 8, 37 °C; Km(Phytosterol) 4.3e-05 M, Vmax 1.167e-11 mol s^-1 g^-1
Withania somnifera: sterol 3beta-glucosyltransferase (EC 2.4.1.173).
  Phytosterol + UDPglucose => UDP + Stigmasterol 3beta-D-glucoside; rate law Michaelis-Menten; recombinant; pH 8, 37 °C; Km(Phytosterol) 2.7e-05 M, Vmax 1e-11 mol s^-1 g^-1
Also curated for: Arabidopsis thaliana EC 2.4.1.173 sterol 3beta-glucosyltransferase (PMID 17324374); Withania somnifera EC 2.4.1.173 sterol 3beta-glucosyltransferase (PMID 17324374).